3-oxopropanoate:NADP+ oxidoreductase (decarboxylating, CoA-acetylating)
KEGG reaction R00706

## Equation
3-Oxopropanoate + CoA + NADP+ <=> Acetyl-CoA + CO2 + NADPH + H+

## Compounds
  NADPH (C00005, C21H30N7O17P3)
  NADP+ (C00006, C21H29N7O17P3)
  CoA (C00010, C21H36N7O16P3S)
  CO2 (C00011, CO2)
  Acetyl-CoA (C00024, C23H38N7O17P3S)
  H+ (C00080, H)
  3-Oxopropanoate (C00222, C3H4O3)

## Substrate-product pairs
  NADPH / NADP+ (RC00001)
  CoA / Acetyl-CoA (RC00004)
  Acetyl-CoA / 3-Oxopropanoate (RC02723)

## Pathways
  beta-Alanine metabolism (map00410)
  Inositol phosphate metabolism (map00562)
  Propanoate metabolism (map00640)
  Metabolic pathways (map01100)
  Microbial metabolism in diverse environments (map01120)
  Carbon metabolism (map01200)

## Modules
  Malonate semialdehyde pathway, propanoyl-CoA => acetyl-CoA (M00013)
  Dimethylsulfoniopropionate (DMSP) degradation, cleavage pathway, DMSP => acetyl-CoA (M00991)
  Dimethylsulfoniopropionate (DMSP) degradation, cleavage pathway, DMSP => acrylate => acetyl-CoA (M00992)

## Enzymes
  malonate-semialdehyde dehydrogenase (acetylating) (EC 1.2.1.18)

## Orthologs
  malonate-semialdehyde dehydrogenase (acetylating) / methylmalonate-semialdehyde dehydrogenase (mmsA, iolA, K00140): human ALDH6A1; Arabidopsis ALDH6B2

## Comment
  NAD+ (see R00705)

## Cross-references
  RHEA: 22991
